Lipoprotein biosynthesis (signal peptide cleavage) in Orientia tsutsugamushi (strain Boryong) (Rickettsia tsutsugamushi)

Class: Protein modification

Member: Lipoprotein signal peptidase, gene lspA (OTBS_2043), UniProt A5CFG7, EC 3.4.23.36
  Release of signal peptides from bacterial membrane prolipoproteins. Hydrolyzes -Xaa-Yaa-Zaa-|-(S,diacylglyceryl)Cys-, in which Xaa is hydrophobic (preferably Leu), and Yaa (Ala or Ser) and Zaa (Gly or Ala) have small, neutral side chains.
  Location: Cell inner membrane; Multi-pass membrane protein
  Evidence for the pathway: by sequence model
